MNXR120957: 3,8-divinyl protochlorophyllide a 8-vinyl-reductase (ferredoxin)

Reaction: chlorophyll a2 (MNXM166109) + 2 a reduced ferredoxin [iron-sulfur] cluster (MNXM169) + 2 H(+) (MNXM1) = 2 an oxidized ferredoxin [iron-sulfur] cluster (MNXM178) + chlorophyll a (MNXM736584)
Mass and charge balanced.
Compounds:
- chlorophyll a2 (MNXM166109; metacycM:CPD-18905), C55H69MgN4O5, charge -1, SMILES C=CC1=C(C)C2=CC3=C(C=C)C(C)=C4C=C5[C@@H](C)[C@H](CCC(=O)OC/C=C(\C)CCC[C@H](C)CCC[C@H](C)CCCC(C)C)C6=N5~[Mg]5(N43)N3C(=CC1=N2~5)C(C)=C1C(=O)[C-](C(=O)OC)C6=C13
- a reduced ferredoxin [iron-sulfur] cluster (MNXM169; metacycM:Reduced-ferredoxins), Fe2S2*8, charge 1, SMILES [*][*][Fe+2]1([*][*])[S-2][Fe+3]([*][*])([*][*])[S-2]1
- H(+) (MNXM1; mnx:PROTON), H, charge 1, SMILES [H+]
- an oxidized ferredoxin [iron-sulfur] cluster (MNXM178; metacycM:Oxidized-ferredoxins), Fe2S2*8, charge 2, SMILES [*][*][Fe+3]1([*][*])[S-2][Fe+3]([*][*])([*][*])[S-2]1
- chlorophyll a (MNXM736584; metacycM:CHLOROPHYLL-A), C55H71MgN4O5, charge -1, SMILES C=CC1=C2C=C3C(C)=C(CC)C4=N3~[Mg]35N2C(=C1C)C=C1[C@@H](C)[C@H](CCC(=O)OC/C=C(\C)CCC[C@H](C)CCC[C@H](C)CCCC(C)C)C(=N1~3)C1=C2C(=C(C)C(=C4)N25)C(=O)[C-]1C(=O)OC
EC numbers: 1.3.7.13 (3,8-divinyl protochlorophyllide a 8-vinyl-reductase (ferredoxin))

The same reaction in each source database:
- MetaCyc RXN-17494: chlorophyll a + 2 an oxidized ferredoxin [iron-sulfur] cluster <= chlorophyll a2 + 2 a reduced ferredoxin [iron-sulfur] cluster + 2 H+
